MNXR189616: GDP-4-dehydro-6-deoxy-D-mannose epimerase

Reaction: GDP-4-dehydro-alpha-D-rhamnose (MNXM1104155) + 2 H(+) (MNXM1) = GDP-4-dehydro-beta-L-fucose (MNXM731066)
Mass and charge balanced.
EC numbers: 1.1.1.271 (GDP-L-fucose synthase); 5; 5.-.-.-

The same reaction in each source database:
- BiGG GDMANE (GDP-4-dehydro-6-deoxy-D-mannose epimerase): GDP-4-oxo-L-fucose = GDP-4-dehydro-6-deoxy-D-mannose
- KEGG R07059: GDP-4-dehydro-6-deoxy-D-mannose <=> GDP-4-keto-6-L-deoxygalactose
- MetaCyc FCLEPIM-RXN: GDP-4-dehydro-alpha-D-rhamnose => GDP-4-dehydro-6-deoxy-beta-L-galactose
- ModelSEED rxn04865 (R07059): GDP-4-dehydro-D-rhamnose = GDP-4-keto-6-L-deoxygalactose
- ModelSEED rxn08597 (GDP-4-dehydro-6-deoxy-D-mannose epimerase; GDMANE): GDP-4-dehydro-D-rhamnose = GDP-4-oxo-L-fucose
